PRKD1: pathway-derived functional interactions
Reactome functional interaction network. Organism: Homo sapiens.

- PRKD1 acts on [catalysis] CERT1.
- PRKD1 is acted on by [activation, catalysis] SOS1.
- PRKD1 is acted on by [activation] GRB2, IGF1, IGF1R, IRS1, RACK1, SHC1.
- PRKD1 is acted on by [catalysis] ERBB2, ERBB4, GAB1, GAB2, GAB3, PIK3CB, PLCG1, RASA1, RASAL2, SHC3, SOS2, STAT1, STAT4, STAT5A, STAT5B, STAT6.